Curated chemical-gene interactions, Comparative Toxicogenomics Database
Organism: Homo sapiens

The compound results in increased expression of mRNA:
- AKR1C2, GCLC, HMOX1, MAFF, MT2A, NQO1, TXN (PMID 20491607)
- CXCL8 (PMID 21920952)

Effects on cell and tissue processes:
- the compound results in increased cellular response to xenobiotic stimulus, in Skin, Cells, Cultured (PMID 33301901)
- [the compound results in increased cellular response to xenobiotic stimulus] which results in increased regulation of DNA-templated transcription, in Skin, Cells, Cultured (PMID 33301901)

Compound: 2-nonynoic acid methyl ester (MeSH C055802)
